Network: Loss of DCC to DCC-apoptotic pathway
KEGG network element N00102, Homo sapiens
Type: Variant

## Definition
CASP3 // DCC* // (CASP9+APPL1)

## Steps
1. CASP3 has lost its interaction with DCC*.
2. DCC* has lost its interaction with (CASP9+APPL1).

## Variants
- 1630v1 (DCC*)  DCC loss

## Genes
- CASP3; caspase 3 (GeneID 836)
- DCC; DCC netrin 1 receptor (GeneID 1630)
- CASP9; caspase 9 (GeneID 842)
- APPL1; adaptor protein, phosphotyrosine interacting with PH domain and leucine zipper 1 (GeneID 26060)

## Network maps
- Colorectal cancer (nt06260)
- Apoptosis (cancer) (nt06231)

## Pathways
- Colorectal cancer (hsa05210)

## Diseases
- Colorectal cancer (H00020)

## References
- Arakawa H. Netrin-1 and its receptors in tumorigenesis. Nat Rev Cancer 4:978-87 (2004) doi:10.1038/nrc1504
- Ko SY et al. Netrin-1 in the developing enteric nervous system and colorectal cancer. Trends Mol Med 18:544-54 (2012) doi:10.1016/j.molmed.2012.07.001
